Type: protein
Organism: Homo sapiens

Curated causal relations that act on it:
EPHB2 (Ephrin type-B receptor 2) destabilizes [this protein] by phosphorylation at Tyr353 (PLQDEPLyQTYRAAV).
  Evidence (PMID 21029865; Homo sapiens, HEK-293 cell): We have identified a RhoA guanine nucleotide exchange factor, Ephexin5, which negatively regulates excitatory synapse development until EphrinB binding to the EphB receptor tyrosine kinase triggers Ephexin5 phosphorylation, ubiquitination, and degradation. EphB2 mediates phosphorylation of Ephexin5 at tyrosine-361

Regulated entity: ARHGEF15
Identifier: O94989
Protein name: Rho guanine nucleotide exchange factor 15